MNXR151306: reaction in the MetaNetX namespace

Reaction: NADH + H(+) + dipicolinate + H2O = (2S,4S)-4-hydroxy-2,3,4,5-tetrahydrodipicolinate + NAD(+)
Mass and charge balanced.
EC numbers: 1.17.1

The same reaction in each source database:
- MetaCyc RXN-5041: dipicolinate + NADH + H+ + H2O <= (2S,4S)-4-hydroxy-2,3,4,5-tetrahydrodipicolinate + NAD+
